Ortholog: cadherin-related family member 4
KEGG ortholog K16504
Symbol: CDHR4, CDH29

## Functional classification
KEGG Orthology (KO) > Brite Hierarchies > Protein families: signaling and cellular processes > Cell adhesion molecules
Cell adhesion molecules > Cadherins > Cadherin related

## Genes in model organisms
Homo sapiens (human): CDHR4
Mus musculus (house mouse): Cdhr4
Rattus norvegicus (rat): Cdhr4

## References
Morgan AR et al. Association analysis of 3p21 with Crohn's disease in a New Zealand population. Hum Immunol 71:602-9 (2010) PMID:20307617
